ModelSEED biochemistry: EC 1.8.1

95 reactions.

rxn11571 | Hydrogen selenide:NADP+ oxidoreductase | 3 NADPH + 4 H+ + Selenite => 3 H2O + 3 NADP + Selenide | EC 1.8.1.-, 1.8.1.9; dG'0 -143.1 +/- 1.8 kcal/mol (dGPredictor); KEGG R03596
rxn20719 | R4-RXN.c | H2O + NAD + Alcohols <=> NADH + H+ + Alkyl-Hydro-Peroxides | EC 1.8.1.-; MetaCyc R4-RXN
rxn24224 | RXN-701.c | NADPH + 3-phosphoadenylylsulfate => NADP + Adenosine 3-5-bisphosphate + Sulfite | EC 1.8.1.-; MetaCyc RXN-701
rxn28546 | RXN0-1131.c | NAD + Dihydrolipoate <=> NADH + H+ + (R)-Lipoic acid | EC 1.8.1.-, 1.8.1.4; dG'0 0.8 +/- 0.7 kcal/mol (openTECR); MetaCyc RXN-18330
rxn28547 | RXN0-1131.d | NAD + Dihydrolipoate <=> NADH + H+ + (R)-Lipoic acid | EC 1.8.1.-, 1.8.1.4; dG'0 0.8 +/- 0.7 kcal/mol (openTECR); MetaCyc RXN-18330; obsolete duplicate of rxn28546, rxn28548
rxn28548 | RXN0-1131.m | NAD + Dihydrolipoate <=> NADH + H+ + (R)-Lipoic acid | EC 1.8.1.-, 1.8.1.4; dG'0 0.8 +/- 0.7 kcal/mol (openTECR); MetaCyc RXN-18330; obsolete duplicate of rxn28546, rxn28547
rxn32752 | Hydrogen selenide:NADP+ oxidoreductase | 3 NADPH + 4 H+ + Selenite => 3 H2O + 3 NADP + Selenide | EC 1.8.1.-, 1.8.1.9; dG'0 -143.1 +/- 1.8 kcal/mol (dGPredictor); KEGG R03596; obsolete duplicate of rxn11571
rxn00623 | hydrogen-sulfide:NADP+ oxidoreductase | 3 NADPH + 3 H+ + Sulfite => 3 H2O + 3 NADP + H2S | EC 1.8.1.2, 1.8.2.2; KEGG R00858; MetaCyc SULFITE-REDUCT-RXN; BiGG ECM17, MET10, SULR, SULRi; Rhea 13801, 13802, 13803, 13804; also called H2S-NADP oxidoreductase; NADPH-dependent sulfite reductase; NADPH-sulfite reductase; Sulfite reductase [NADPH] subunit beta
rxn02570 | Hydrogen selenide:NADP+ oxidoreductase | 4 NADPH + 3 H+ + Selenite => 3 H2O + 4 NADP + Selenide | EC 1.8.1.2; dG'0 -157.5 +/- 1.9 kcal/mol (dGPredictor); not balanced as written (CI:-2)
rxn06418 | Hydrogen selenide:NADP+ oxidoreductase | 3 NADP + 10 H+ + Selenite => 3 H2O + 3 NADPH + Selenide | EC 1.8.1.2; dG'0 -56.7 +/- 2.0 kcal/mol (dGPredictor); not balanced as written (CI:12)
rxn34008 | Sulfite Reductase (NADPH) | 3 NADP + H2S => 3 NADPH + 3 H+ + Sulfite | EC 1.8.1.2; not balanced as written (MI:H:-6/O:-3)
rxn01230 | hypotaurine:NAD+ oxidoreductase | NADH + H+ + Taurine => H2O + NAD + Hypotaurine | EC 1.8.1.3; KEGG R01681; MetaCyc HYPOTAURINE-DEHYDROGENASE-RXN; Rhea 17385, 17386, 17387, 17388; also called hypotaurine dehydrogenase
rxn01241 | Dihydrolipoamide:NAD+ oxidoreductase | NAD + Dihydrolipoamide <=> NADH + H+ + Lipoamide | EC 1.8.1.4; dG'0 0.1 +/- 0.8 kcal/mol (openTECR); KEGG R01698; MetaCyc DIHYDLIPOXN-RXN, RXN-18331; BiGG GCC2cm, LPD1, PDHc, PDHcm, PDHcr, PDHe3c; Rhea 33059, 33060, 33061, 33062; also called Diaphorase; Dihydrolipoamide dehydrogenase; Dihydrolipoyl dehydrogenase; E3 component of alpha-ketoacid dehydrogenase complexes
rxn06493 | dihydrolipoylprotein:NAD+ oxidoreductase | NAD + Dihydrolipolprotein <=> NADH + H+ + Lipoylprotein | EC 1.8.1.4; KEGG R03815; BiGG GCCc, GCCcm; also called glycine-cleavage complex (lipoylprotein)
rxn12189 | protein N6-(dihydrolipoyl)lysine:NAD+ oxidoreductase | NAD + Protein N6-(dihydrolipoyl)lysine <=> NADH + H+ + Protein N6-(lipoyl)lysine | EC 1.8.1.4; KEGG R08550
rxn12950 | 1.8.1.4-RXN.c.maizeexp.BCAA-dehydrogenase-DH-lipoyl_BCAA-dehydrogenase-DH-lipoyl | NADH => NAD + H+ | EC 1.8.1.4; dG'0 -14.4 +/- 1.5 kcal/mol (dGPredictor); BiGG FNADH; also called Model-specific reaction, used to affect NADH levels by converting NAD+ to NADH; NAD and NADH exchange; not balanced as written (CI:2)
rxn14429 | NAD and NADH exchange | NADH => NAD + H+ | EC 1.8.1.4; dG'0 -14.4 +/- 1.5 kcal/mol (dGPredictor); BiGG FNADH; also called Model-specific reaction, used to affect NADH levels by converting NAD+ to NADH; not balanced as written (CI:-2); obsolete duplicate of rxn12950, rxn37895, rxn37900
rxn15694 | enzyme N6-(dihydrolipoyl)lysine:NAD+ oxidoreductase | NAD + Enzyme N6-(dihydrolipoyl)lysine <=> NADH + H+ + Enzyme N6-(lipoyl)lysine | EC 1.8.1.4; KEGG R07618; also called dihydrolipoyl dehydrogenase
rxn17269 | protein-6-N-(dihydrolipoyl)lysine:NAD+ oxidoreductase | NAD + Dihydro-Lipoyl-Proteins <=> NADH + H+ + Lipoyl-Protein-N6-lipoyllysine | EC 1.8.1.4; MetaCyc 1.8.1.4-RXN; also called LDP-Glc; LDP-Val; dehydrolipoate dehydrogenase; diaphorase
rxn24411 | RXN-7716.c | NAD + Oxo-glutarate-dehydrogenase-DH-lipoyl <=> NADH + H+ + Oxo-glutarate-dehydrogenase-lipoyl | EC 1.8.1.4; MetaCyc 1.8.1.4-RXN, RXN-7716
rxn24412 | RXN-7719.c | NAD + BCAA-dehydrogenase-DH-lipoyl <=> NADH + H+ + BCAA-dehydrogenase-lipoyl | EC 1.8.1.4; MetaCyc RXN-7719
rxn25042 | RXN-8629.c | NAD + DIHYDROLIPOYL-GCVH <=> NADH + H+ + PROTEIN-LIPOYLLYSINE | EC 1.8.1.4; MetaCyc RXN-8629
rxn25043 | RXN-8629.m | NAD + DIHYDROLIPOYL-GCVH <=> NADH + H+ + PROTEIN-LIPOYLLYSINE | EC 1.8.1.4; MetaCyc RXN-8629; obsolete duplicate of rxn25042, rxn28405, rxn38458
rxn25977 | RXN0-1132.c | NAD + Pyruvate-dehydrogenase-dihydrolipoate <=> NADH + H+ + Pyruvate-dehydrogenase-lipoate | EC 1.8.1.4; MetaCyc RXN-22437, RXN0-1132
rxn27791 | Dihydrolipoamide dehydrogenase | NAD + Dihydrolipoamide <=> NADH + H+ + Lipoamide | EC 1.8.1.4; dG'0 0.1 +/- 0.8 kcal/mol (openTECR); KEGG R01698; MetaCyc DIHYDLIPOXN-RXN, RXN-18331; BiGG GCC2cm, LPD1, PDHc, PDHcm, PDHcr, PDHe3c; Rhea 33059, 33060, 33061, 33062; also called Diaphorase; Dihydrolipoamide:NAD+ oxidoreductase; Dihydrolipoyl dehydrogenase; E3 component of alpha-ketoacid dehydrogenase complexes; obsolete duplicate of rxn01241, rxn27792, rxn38078
rxn27792 | Dihydrolipoamide dehydrogenase | NAD + Dihydrolipoamide <=> NADH + H+ + Lipoamide | EC 1.8.1.4; dG'0 0.1 +/- 0.8 kcal/mol (openTECR); KEGG R01698; MetaCyc DIHYDLIPOXN-RXN, RXN-18331; BiGG GCC2cm, LPD1, PDHc, PDHcm, PDHcr, PDHe3c; Rhea 33059, 33060, 33061, 33062; also called Diaphorase; Dihydrolipoamide:NAD+ oxidoreductase; Dihydrolipoyl dehydrogenase; E3 component of alpha-ketoacid dehydrogenase complexes; obsolete duplicate of rxn01241, rxn27791, rxn38078
rxn28360 | RXN-7716.d | NAD + Oxo-glutarate-dehydrogenase-DH-lipoyl <=> NADH + H+ + Oxo-glutarate-dehydrogenase-lipoyl | EC 1.8.1.4; MetaCyc 1.8.1.4-RXN, RXN-7716; obsolete duplicate of rxn24411, rxn28361, rxn38435
rxn28361 | RXN-7716.m | NAD + Oxo-glutarate-dehydrogenase-DH-lipoyl <=> NADH + H+ + Oxo-glutarate-dehydrogenase-lipoyl | EC 1.8.1.4; MetaCyc 1.8.1.4-RXN, RXN-7716; obsolete duplicate of rxn24411, rxn28360, rxn38435
rxn28362 | RXN-7719.d | NAD + BCAA-dehydrogenase-DH-lipoyl <=> NADH + H+ + BCAA-dehydrogenase-lipoyl | EC 1.8.1.4; MetaCyc RXN-7719; obsolete duplicate of rxn24412, rxn28363, rxn38436
rxn28363 | RXN-7719.m | NAD + BCAA-dehydrogenase-DH-lipoyl <=> NADH + H+ + BCAA-dehydrogenase-lipoyl | EC 1.8.1.4; MetaCyc RXN-7719; obsolete duplicate of rxn24412, rxn28362, rxn38436
rxn28405 | RXN-8629.d | NAD + DIHYDROLIPOYL-GCVH <=> NADH + H+ + PROTEIN-LIPOYLLYSINE | EC 1.8.1.4; MetaCyc RXN-8629; obsolete duplicate of rxn25042, rxn25043, rxn38458
rxn28549 | RXN0-1132.d | NAD + Pyruvate-dehydrogenase-dihydrolipoate <=> NADH + H+ + Pyruvate-dehydrogenase-lipoate | EC 1.8.1.4; MetaCyc RXN-22437, RXN0-1132; obsolete duplicate of rxn25977, rxn28550, rxn38513
rxn28550 | RXN0-1132.m | NAD + Pyruvate-dehydrogenase-dihydrolipoate <=> NADH + H+ + Pyruvate-dehydrogenase-lipoate | EC 1.8.1.4; MetaCyc RXN-22437, RXN0-1132; obsolete duplicate of rxn25977, rxn28549, rxn38513
rxn30386 | glycine-cleavage complex (lipoylprotein), mitochondrial | NAD + Dihydrolipolprotein <=> NADH + H+ + Lipoylprotein | EC 1.8.1.4; KEGG R03815; BiGG GCCc, GCCcm; also called dihydrolipoylprotein:NAD+ oxidoreductase; glycine-cleavage complex (lipoylprotein); obsolete duplicate of rxn06493
rxn31329 | enzyme N6-(dihydrolipoyl)lysine:NAD+ oxidoreductase; dihydrolipoyl dehydrogenase | NAD + Enzyme N6-(dihydrolipoyl)lysine <=> NADH + H+ + Enzyme N6-(lipoyl)lysine | EC 1.8.1.4; KEGG R07618; also called enzyme N6-(dihydrolipoyl)lysine:NAD+ oxidoreductase; dihydrolipoyl dehydrogenase; obsolete duplicate of rxn15694
rxn31657 | Dihydrolipoamide:NAD+ oxidoreductase | NAD + Dihydrolipoamide => NADH + ADP + Lipoamide | EC 1.8.1.4; dG'0 -341.1 +/- 1.7 kcal/mol (dGPredictor); not balanced as written (MI:C:10/H:11/N:5/O:10/P:2|CI:-4)
rxn37575 | dihydrolipoyl dehydrogenase | NAD + Pyruvate-dehydrogenase-dihydrolipoate <=> NADH + H+ + Oxo-glutarate-dehydrogenase-lipoyl | EC 1.8.1.4
rxn37652 | 1.8.1.4-RXN.c.araexp.BCAA-dehydrogenase-DH-lipoyl_Oxo-glutarate-dehydrogenase-lipoyl | NAD + BCAA-dehydrogenase-DH-lipoyl <=> NADH + H+ + Oxo-glutarate-dehydrogenase-lipoyl | EC 1.8.1.4
rxn37653 | 1.8.1.4-RXN.c.araexp.BCAA-dehydrogenase-DH-lipoyl_Pyruvate-dehydrogenase-lipoate | NAD + BCAA-dehydrogenase-DH-lipoyl <=> NADH + H+ + Pyruvate-dehydrogenase-lipoate | EC 1.8.1.4
rxn37654 | 1.8.1.4-RXN.c.araexp.BCAA-dehydrogenase-lipoyl_Oxo-glutarate-dehydrogenase-DH-lipoyl | NAD + Oxo-glutarate-dehydrogenase-DH-lipoyl <=> NADH + H+ + BCAA-dehydrogenase-lipoyl | EC 1.8.1.4
rxn37655 | 1.8.1.4-RXN.c.araexp.BCAA-dehydrogenase-lipoyl_Pyruvate-dehydrogenase-dihydrolipoate | NAD + Pyruvate-dehydrogenase-dihydrolipoate <=> NADH + H+ + BCAA-dehydrogenase-lipoyl | EC 1.8.1.4
rxn37656 | 1.8.1.4-RXN.c.araexp.Oxo-glutarate-dehydrogenase-DH-lipoyl_Pyruvate-dehydrogenase-lipoate | NAD + Oxo-glutarate-dehydrogenase-DH-lipoyl <=> NADH + H+ + Pyruvate-dehydrogenase-lipoate | EC 1.8.1.4
rxn37894 | 1.8.1.4-RXN.d | NAD + Dihydro-Lipoyl-Proteins <=> NADH + H+ + Lipoyl-Protein | EC 1.8.1.4; not balanced as written (CPDFORMERROR)
rxn37895 | 1.8.1.4-RXN.d.maizeexp.BCAA-dehydrogenase-DH-lipoyl_BCAA-dehydrogenase-DH-lipoyl | NADH => NAD + H+ | EC 1.8.1.4; dG'0 -14.4 +/- 1.5 kcal/mol (dGPredictor); BiGG FNADH; also called Model-specific reaction, used to affect NADH levels by converting NAD+ to NADH; NAD and NADH exchange; not balanced as written (CI:-2); obsolete duplicate of rxn12950, rxn14429, rxn37900
rxn37896 | 1.8.1.4-RXN.d.maizeexp.BCAA-dehydrogenase-lipoyl_Oxo-glutarate-dehydrogenase-DH-lipoyl | NAD + Oxo-glutarate-dehydrogenase-DH-lipoyl <=> NADH + H+ + BCAA-dehydrogenase-lipoyl | EC 1.8.1.4; obsolete duplicate of rxn37654, rxn37901
rxn37897 | 1.8.1.4-RXN.d.maizeexp.BCAA-dehydrogenase-lipoyl_Pyruvate-dehydrogenase-dihydrolipoate | NAD + Pyruvate-dehydrogenase-dihydrolipoate <=> NADH + H+ + BCAA-dehydrogenase-lipoyl | EC 1.8.1.4; obsolete duplicate of rxn37655, rxn37902
rxn37898 | 1.8.1.4-RXN.d.maizeexp.Oxo-glutarate-dehydrogenase-lipoyl_Pyruvate-dehydrogenase-dihydrolipoate | NAD + Pyruvate-dehydrogenase-dihydrolipoate <=> NADH + H+ + Oxo-glutarate-dehydrogenase-lipoyl | EC 1.8.1.4; also called dihydrolipoyl dehydrogenase; obsolete duplicate of rxn37575, rxn37903
rxn37899 | 1.8.1.4-RXN.r | NAD + Dihydro-Lipoyl-Proteins <=> NADH + H+ + Lipoyl-Protein | EC 1.8.1.4; not balanced as written (CPDFORMERROR); obsolete duplicate of rxn37894
rxn37900 | 1.8.1.4-RXN.r.maizeexp.BCAA-dehydrogenase-DH-lipoyl_BCAA-dehydrogenase-DH-lipoyl | NADH => NAD + H+ | EC 1.8.1.4; dG'0 -14.4 +/- 1.5 kcal/mol (dGPredictor); BiGG FNADH; also called Model-specific reaction, used to affect NADH levels by converting NAD+ to NADH; NAD and NADH exchange; not balanced as written (CI:-2); obsolete duplicate of rxn12950, rxn14429, rxn37895
rxn37901 | 1.8.1.4-RXN.r.maizeexp.BCAA-dehydrogenase-lipoyl_Oxo-glutarate-dehydrogenase-DH-lipoyl | NAD + Oxo-glutarate-dehydrogenase-DH-lipoyl <=> NADH + H+ + BCAA-dehydrogenase-lipoyl | EC 1.8.1.4; obsolete duplicate of rxn37654, rxn37896
rxn37902 | 1.8.1.4-RXN.r.maizeexp.BCAA-dehydrogenase-lipoyl_Pyruvate-dehydrogenase-dihydrolipoate | NAD + Pyruvate-dehydrogenase-dihydrolipoate <=> NADH + H+ + BCAA-dehydrogenase-lipoyl | EC 1.8.1.4; obsolete duplicate of rxn37655, rxn37897
rxn37903 | 1.8.1.4-RXN.r.maizeexp.Oxo-glutarate-dehydrogenase-lipoyl_Pyruvate-dehydrogenase-dihydrolipoate | NAD + Pyruvate-dehydrogenase-dihydrolipoate <=> NADH + H+ + Oxo-glutarate-dehydrogenase-lipoyl | EC 1.8.1.4; also called dihydrolipoyl dehydrogenase; obsolete duplicate of rxn37575, rxn37898
rxn38078 | Dihydrolipoamide dehydrogenase | NAD + Dihydrolipoamide <=> NADH + H+ + Lipoamide | EC 1.8.1.4; dG'0 0.1 +/- 0.8 kcal/mol (openTECR); KEGG R01698; MetaCyc DIHYDLIPOXN-RXN, RXN-18331; BiGG GCC2cm, LPD1, PDHc, PDHcm, PDHcr, PDHe3c; Rhea 33059, 33060, 33061, 33062; also called Diaphorase; Dihydrolipoamide:NAD+ oxidoreductase; Dihydrolipoyl dehydrogenase; E3 component of alpha-ketoacid dehydrogenase complexes; obsolete duplicate of rxn01241, rxn27791, rxn27792
rxn38435 | RXN-7716.r | NAD + Oxo-glutarate-dehydrogenase-DH-lipoyl <=> NADH + H+ + Oxo-glutarate-dehydrogenase-lipoyl | EC 1.8.1.4; MetaCyc 1.8.1.4-RXN, RXN-7716; obsolete duplicate of rxn24411, rxn28360, rxn28361
rxn38436 | RXN-7719.r | NAD + BCAA-dehydrogenase-DH-lipoyl <=> NADH + H+ + BCAA-dehydrogenase-lipoyl | EC 1.8.1.4; MetaCyc RXN-7719; obsolete duplicate of rxn24412, rxn28362, rxn28363
rxn38458 | RXN-8629.r | NAD + DIHYDROLIPOYL-GCVH <=> NADH + H+ + PROTEIN-LIPOYLLYSINE | EC 1.8.1.4; MetaCyc RXN-8629; obsolete duplicate of rxn25042, rxn25043, rxn28405
rxn38513 | RXN0-1132.r | NAD + Pyruvate-dehydrogenase-dihydrolipoate <=> NADH + H+ + Pyruvate-dehydrogenase-lipoate | EC 1.8.1.4; MetaCyc RXN-22437, RXN0-1132; obsolete duplicate of rxn25977, rxn28549, rxn28550
rxn03979 | 2-mercaptoethanesulfonate,acetoacetate:NADP+ oxidoreductase (decarboxylating) | NADP + Acetoacetate + CoM <=> NADPH + CO2 + 2-Oxopropyl-CoM | EC 1.8.1.5; KEGG R05713; MetaCyc 1.8.1.5-RXN; Rhea 16977, 16978, 16979, 16980; also called 2-mercaptoethanesulfonate,acetoacetate:NADP+ oxidoreductase; 2-oxopropyl-CoM reductase (carboxylating); NADPH:2-(2-ketopropylthio)ethanesulfonate oxidoreductase/carboxylase; NADPH:2-ketopropyl-coenzyme M oxidoreductase/carboxylase
rxn42368 | unnamed reaction | NADP + Malonate + CoM <=> NADPH + CO2 + 2-carboxyethyl-CoM | EC 1.8.1.5; MetaCyc RXN-17590
rxn00644 | L-cysteine:NAD+ oxidoreductase | NAD + 2 L-Cysteine <=> NADH + H+ + L-Cystine | EC 1.8.1.6; dG'0 3.1 +/- 1.5 kcal/mol (dGPredictor); KEGG R00892; MetaCyc CYSTINE-REDUCTASE-NADH-RXN; Rhea 20597, 20598, 20599, 20600; also called NADH:L-cystine oxidoreductase
rxn19351 | NADH-dependent cystine reductase | NAD + 2 L-Cysteine <=> NADH + H+ + Cystine | EC 1.8.1.6; MetaCyc CYSTINE-REDUCTASE-NADH-RXN; also called L-cysteine:NAD+ oxidoreductase; NADH2:L-cystine oxidoreductase; cystine reductase; cystine reductase (NADH)
rxn00070 | glutathione:NAD+ oxidoreductase | NAD + 2 GSH <=> NADH + H+ + Oxidized glutathione | EC 1.8.1.7; dG'0 4.3 +/- 0.0 kcal/mol (openTECR); KEGG R00094; also called glutathione-disulfide reductase
rxn34788 | glutathione-disulfide reductase, chloroplast | NADH + H+ + Oxidized glutathione <=> NAD + 2 GSH | EC 1.8.1.7; dG'0 -4.3 +/- 0.0 kcal/mol (openTECR); KEGG R00094; also called glutathione-disulfide reductase; glutathione:NAD+ oxidoreductase; obsolete duplicate of rxn00070, rxn34789
rxn34789 | glutathione-disulfide reductase, mitochondria | NADH + H+ + Oxidized glutathione <=> NAD + 2 GSH | EC 1.8.1.7; dG'0 -4.3 +/- 0.0 kcal/mol (openTECR); KEGG R00094; also called glutathione-disulfide reductase; glutathione:NAD+ oxidoreductase; obsolete duplicate of rxn00070, rxn34788
rxn41730 | unnamed reaction | NADPH + H+ => NADP + 2 GSH | EC 1.8.1.7; MetaCyc GLUTATHIONE-REDUCT-NADPH-RXN; not balanced as written (MI:C:-20/H:-30/N:-6/O:-12/S:-2|CI:2)
rxn06525 | protein-dithiol:NAD+ oxidoreductase | NAD + Protein dithiol <=> NADH + H+ + Protein disulfide | EC 1.8.1.8; KEGG R03913; Rhea 18749, 18750, 18751, 18752; also called NADH:protein-disulfide oxidoreductase
rxn06526 | protein-dithiol:NADP+ oxidoreductase | NADP + Protein dithiol <=> NADPH + H+ + Protein disulfide | EC 1.8.1.8; KEGG R03914; Rhea 18753, 18754, 18755, 18756; also called NADPH:protein-disulfide oxidoreductase
rxn17257 | disulfide reductase | NAD-P-OR-NOP + Protein-Dithiols <=> H+ + NADH-P-OR-NOP + Protein-Disulfides | EC 1.8.1.8; MetaCyc 1.6.4.4-RXN; also called NAD(P)H2:protein-disulfide oxidoreductase; insulin-glutathione transhydrogenase; protein disulphide reductase; protein-disulfide reductase
rxn16213 | methaneselenol:NADP+ oxidoreductase | 2 NADPH + 3 H+ + Methylselenic acid => 2 H2O + 2 NADP + Methaneselenol | EC 1.8.1.9; KEGG R09372
rxn27318 | NADPH-thioredoxin reductase | NADP + Red-Thioredoxin <=> NADPH + H+ + Ox-Thioredoxin | EC 1.8.1.9; MetaCyc THIOREDOXIN-REDUCT-NADPH-RXN; also called NADP-thioredoxin reductase; NADPH2:oxidized thioredoxin oxidoreductase; thioredoxin reductase (NADPH); thioredoxin-disulfide reductase
rxn38721 | THIOREDOXIN-REDUCT-NADPH-RXN.d | NADP + Red-Thioredoxin <=> NADPH + H+ + Ox-Thioredoxin | EC 1.8.1.9; MetaCyc THIOREDOXIN-REDUCT-NADPH-RXN; also called NADP-thioredoxin reductase; NADPH-thioredoxin reductase; NADPH2:oxidized thioredoxin oxidoreductase; thioredoxin reductase (NADPH); obsolete duplicate of rxn27318, rxn38722
rxn38722 | THIOREDOXIN-REDUCT-NADPH-RXN.e | NADP + Red-Thioredoxin <=> NADPH + H+ + Ox-Thioredoxin | EC 1.8.1.9; MetaCyc THIOREDOXIN-REDUCT-NADPH-RXN; also called NADP-thioredoxin reductase; NADPH-thioredoxin reductase; NADPH2:oxidized thioredoxin oxidoreductase; thioredoxin reductase (NADPH); obsolete duplicate of rxn27318, rxn38721
rxn00087 | NADPH:CoA-glutathione oxidoreductase | NADP + 2 L-Cysteine <=> NADPH + H+ + L-Cystine | EC 1.8.1.10; dG'0 3.1 +/- 1.5 kcal/mol (dGPredictor)
rxn03980 | CoA,glutathione:NADP+ oxidoreductase (disulfide-forming) | NADP + CoA + GSH <=> NADPH + H+ + CoA-glutathione | EC 1.8.1.10; KEGG R05714; MetaCyc COA-GLUTATHIONE-REDUCTASE-NADPH-RXN; Rhea 14617, 14618, 14619, 14620; also called CoA-glutathione reductase; NADPH-dependent coenzyme A-SS-glutathione reductase; NADPH2:CoA-glutathione oxidoreductase; NADPH:CoA-glutathione oxidoreductase
rxn05910 | L-cysteine,glutathione:NADP+ oxidoreductase (disulfide-forming) | NADP + GSH + L-Cysteine <=> NADPH + H+ + S-Glutathionyl-L-cysteine | EC 1.8.1.10, 1.8.1.9; dG'0 3.1 +/- 1.5 kcal/mol (dGPredictor); KEGG R00900; MetaCyc GSCYSDEG-RXN; also called NADPH:CoA-glutathione oxidoreductase
rxn02668 | NADH:asparagusate oxidoreductase | NADH + H+ + Asparagusate <=> NAD + 3-Mercapto-2-mercaptomethylpropanoate | EC 1.8.1.11; dG'0 -2.2 +/- 0.4 kcal/mol (eQuilibrator); KEGG R03761; MetaCyc ASPARAGUSATE-REDUCTASE-NADH-RXN; Rhea 14881, 14882, 14883, 14884; also called 3-mercapto-2-mercaptomethylpropanoate:NAD+ oxidoreductase; NADH2:asparagusate oxidoreductase; asparagusate dehydrogenase; asparagusate reductase
rxn02705 | trypanathione:NADP+ oxidoreductase | NADP + TSH <=> NADPH + H+ + TSST | EC 1.8.1.12; KEGG R03821; MetaCyc 1.8.1.12-RXN; Rhea 16757, 16758, 16759, 16760; also called NADPH2:trypanothione oxidoreductase; NADPH:trypanathione oxidoreductase; trypanothione reductase; trypanothione-disulfide reductase
rxn12046 | bis(glutathionyl)spermine:NADP+ oxidoreductase | NADP + Bis(glutathionyl)spermine <=> NADPH + H+ + Bis(glutathionyl)spermine disulfide | EC 1.8.1.12; KEGG R08356
rxn12047 | homotrypanothione:NADP+ oxidoreductase | NADP + Homotrypanothione <=> NADPH + H+ + Homotrypanothione disulfide | EC 1.8.1.12; KEGG R08357
rxn01980 | gamma-glutamylcysteine:NADP+ oxidoreductase | NADP + 2 gamma-Glutamylcysteine <=> NADPH + H+ + Bis-gamma-glutamylcystine | EC 1.8.1.13; dG'0 3.1 +/- 1.5 kcal/mol (dGPredictor); KEGG R02742; MetaCyc 1.6.4.9-RXN; also called NADPH2:bis-gamma-glutamylcysteine oxidoreductase; NADPH:bis-gamma-glutamylcystine oxidoreductase; bis-gamma-glutamylcystine reductase
rxn00067 | CoA:NAD+ oxidoreductase | NAD + 2 CoA <=> NADH + H+ + CoA-disulfide | EC 1.8.1.14, 1.8.1.M1; KEGG R00091; MetaCyc COA-DISULFIDE-REDUCTASE-NADH-RXN, RXN-16679; Rhea 14701, 14702, 14703, 14704; also called CoA-disulfide reductase; CoA-disulfide reductase (NADH2); CoA:NAD(P)+ oxidoreductase; CoADR
rxn04960 | CoA:NADP+ oxidoreductase | NADP + 2 CoA <=> NADPH + H+ + CoA-disulfide | EC 1.8.1.14; KEGG R07175; MetaCyc COA-DISULFIDE-REDUCTASE-NADH-RXN; Rhea 14705, 14706, 14707, 14708; also called CoA-disulfide reductase; CoA-disulfide reductase (NADH2); CoA:NAD(P)+ oxidoreductase; CoA:NAD+ oxidoreductase
rxn19318 | NADH2:CoA-disulfide oxidoreductase | 2 CoA + NAD-P-OR-NOP <=> H+ + CoA-disulfide + NADH-P-OR-NOP | EC 1.8.1.14; MetaCyc COA-DISULFIDE-REDUCTASE-NADH-RXN; also called CoA-disulfide reductase; CoA-disulfide reductase (NADH2); CoA:NAD(P)+ oxidoreductase; CoA:NAD+ oxidoreductase
rxn03981 | mycothiol:NAD+ oxidoreductase | NAD + 2 Mycothiol <=> NADH + H+ + Mycothione | EC 1.8.1.15; dG'0 3.1 +/- 1.5 kcal/mol (dGPredictor); KEGG R05715, R06289; MetaCyc 1.8.1.15-RXN; Rhea 12689, 12690, 12691, 12692; also called mycothiol-disulfide reductase; mycothiol:NAD(P)+ oxidoreductase; mycothione reductase
rxn03982 | mycothiol:NADP+ oxidoreductase | NADP + 2 Mycothiol <=> NADPH + H+ + Mycothione | EC 1.8.1.15; dG'0 3.1 +/- 1.5 kcal/mol (dGPredictor); KEGG R05716, R06290; MetaCyc 1.8.1.15-RXN; Rhea 12685, 12686, 12687, 12688; also called mycothiol-disulfide reductase; mycothiol:NAD(P)+ oxidoreductase; mycothione reductase
rxn07095 | mycothiol:NAD(P)+ oxidoreductase | NADH + H+ => 2 NAD | EC 1.8.1.15; also called mycothione reductase; not balanced as written (MI:C:-21/H:-24/N:-7/O:-14/P:-2|CI:1)
rxn17268 | mycothiol-disulfide reductase | 2 Mycothiol + NAD-P-OR-NOP <=> H+ + Mycothione + NADH-P-OR-NOP | EC 1.8.1.15; MetaCyc 1.8.1.15-RXN; also called mycothiol:NAD(P)+ oxidoreductase; mycothione reductase
rxn16405 | glutathione amide:NAD+ oxidoreductase | NAD + 2 Glutathione amide <=> NADH + H+ + Glutathione amide disulfide | EC 1.8.1.16; dG'0 3.1 +/- 1.5 kcal/mol (dGPredictor); KEGG R09561; MetaCyc RXN-6702; Rhea 27433, 27434, 27435, 27436; also called GAR; glutathione amide reductase
rxn16340 | dimethylsulfone reductase | H2O + NAD + DMSO <=> NADH + H+ + Dimethyl sulfone | EC 1.8.1.17; KEGG R09498; MetaCyc RXN-9762; Rhea 30219, 30220, 30221, 30222
rxn25824 | dimethylsulfone reductase | H2O + NAD + DMSO <=> NADH + H+ + Dimethyl sulfone | EC 1.8.1.17; KEGG R09498; MetaCyc RXN-9762; Rhea 30219, 30220, 30221, 30222; obsolete duplicate of rxn16340
rxn40223 | hydrogen sulfide:NAD+ oxidoreductase (CoA-dependent) | NAD + H2S <=> NADH + S | EC 1.8.1.18; dG'0 2.5 +/- 0.8 kcal/mol (eQuilibrator); KEGG R10419; Rhea 36599, 36600, 36601, 36602
rxn47728 | unnamed reaction | H2S + NAD-P-OR-NOP <=> S + NADH-P-OR-NOP | EC 1.8.1.18; MetaCyc RXN-14537
rxn40292 | hydrogen sulfide,polysulfide:NADP+ oxidoreductase | NADP + H2S <=> NADPH + H+ + Polysulfide | EC 1.8.1.19; KEGG R10512; not balanced as written (MI:H:3/S:2|CI:1)
rxn48546 | unnamed reaction | NADP + H2S <=> NADPH + H+ | EC 1.8.1.19; dG'0 2.2 +/- 2.1 kcal/mol (dGPredictor); MetaCyc RXN-14694; not balanced as written (MI:H:1/S:-1|CI:1)
rxn45518 | unnamed reaction | NAD + 2 4-mercaptobutanoate <=> NADH + H+ + 3-carboxypropyl disulfide | EC 1.8.1.20; dG'0 5.3 +/- 0.5 kcal/mol (eQuilibrator); MetaCyc RXN-15367; Rhea 54804, 54805, 54806, 54807